Biotransformation rule bt0102: Aromatic thiophosphate -> Hydroxyaromatic derivative + Thiophosphate derivative (EAWAG-BBD)

Aromatic amidothiophosphate -> Hydroxyaromatic derivative + Amidothiophospate
Aerobic Likelihood: Likely
EAWAG-BBD Reaction(s):
- Aminoparathion (CCOP(=S)(OCC)Oc1ccc(N)cc1) + H2O => p-Aminophenol (Nc1ccc(O)cc1) + Diethylthiophosphoric acid (CCOP([O-])(=S)OCC); catalysed by aryldialkylphosphatase (EC 3.1.8.1); reference: Munnecke DM, Hsieh DP. Appl Environ Microbiol (1976) 31(1): 63-9.
- Isocarbophos (COP(N)(=S)Oc1ccccc1C(=O)OC(C)C) + H2O => Isopropyl salicylate (CC(C)OC(=O)c1ccccc1O) + Amino(methoxy) sulfanylidenephosphinite (COP(N)([O-])=S) + H+; catalysed by isocarbophos phosphodiesterase (EC 3.1.4.-); reference: Rong L, Guo X, Chen K, Zhu J, Li S, Jiang J. J Microbiol Biotechnol (2009) 19(11): 1439-46.
- Parathion (CCOP(=S)(OCC)Oc1ccc(cc1)[N+]([O-])=O) + H2O => Diethylthiophosphoric acid (CCOP([O-])(=S)OCC) + p-Nitrophenol (Oc1ccc(cc1)[N+]([O-])=O); catalysed by aryldialkylphosphatase (EC 3.1.8.1); reference: Munnecke DM, Hsieh DP. Appl Environ Microbiol (1976) 31(1): 63-9.
- Triazophos (CCOP(=S)(OCC)Oc1ncn(n1)-c1ccccc1) + H2O => Diethylthiophosphoric acid (CCOP([O-])(=S)OCC) + 1-Phenyl-3-hydroxy-1,2,4-triazole (Oc1ncn(n1)-c1ccccc1); catalysed by triazophos phosphodiesterase (EC 3.1.4.-); reference: Yang C, Li R, Song Y, Chen K, Li S, Jiang J. Curr Microbiol (2011) 62(4): 1294-301.
Similarities:
bt0104: Arylphosphoester --> Phenol derivative
bt0361: aliphatic Phosphoester --> Alcohol
Enzymes whose known reactions match this rule in silico (enviLink): triazophos phosphodiesterase (EC 3.1.4.-); aryldialkylphosphatase (EC 3.1.8.1).